Lipopolysaccharide biosynthesis in Escherichia coli O17:K52:H18 (strain UMN026 / ExPEC)

Class: Bacterial outer membrane biogenesis

Member: Bifunctional polymyxin resistance protein ArnA, gene arnA (ECUMN_2596), UniProt B7N5M0, EC 2.1.2.13, 1.1.1.305
  UDP-alpha-D-glucuronate + NAD(+) = UDP-beta-L-threo-pentopyranos-4-ulose + CO2 + NADH [RHEA:24702]
  UDP-4-amino-4-deoxy-beta-L-arabinose + (6R)-10-formyltetrahydrofolate = UDP-4-deoxy-4-formamido-beta-L-arabinose + (6S)-5,6,7,8-tetrahydrofolate + H(+) [RHEA:24706]
  Evidence for the pathway: by sequence model
Member: UDP-4-amino-4-deoxy-L-arabinose--oxoglutarate aminotransferase, gene arnB (ECUMN_2594), UniProt B7N5L8, EC 2.6.1.87
  UDP-4-amino-4-deoxy-beta-L-arabinose + 2-oxoglutarate = UDP-beta-L-threo-pentopyranos-4-ulose + L-glutamate [RHEA:24710]
  Cofactors: pyridoxal 5'-phosphate
  Function: Catalyzes the conversion of UDP-4-keto-arabinose (UDP-Ara4O) to UDP-4-amino-4-deoxy-L-arabinose (UDP-L-Ara4N). The modified arabinose is attached to lipid A and is required for resistance to polymyxin and cationic antimicrobial peptides.
  Evidence for the pathway: by sequence model
Member: Undecaprenyl-phosphate 4-deoxy-4-formamido-L-arabinose transferase, gene arnC (ECUMN_2595), UniProt B7N5L9, EC 2.4.2.53
  UDP-4-deoxy-4-formamido-beta-L-arabinose + di-trans,octa-cis-undecaprenyl phosphate = 4-deoxy-4-formamido-alpha-L-arabinopyranosyl di-trans,octa-cis-undecaprenyl phosphate + UDP [RHEA:27722]
  Location: Cell inner membrane; Multi-pass membrane protein
  Function: Catalyzes the transfer of 4-deoxy-4-formamido-L-arabinose from UDP to undecaprenyl phosphate. The modified arabinose is attached to lipid A and is required for resistance to polymyxin and cationic antimicrobial peptides.
  Evidence for the pathway: by sequence model
Member: Probable 4-deoxy-4-formamido-L-arabinose-phosphoundecaprenol deformylase ArnD, gene arnD (ECUMN_2597), UniProt B7N5M1, EC 3.5.1.n3
  4-deoxy-4-formamido-alpha-L-arabinopyranosyl di-trans,octa-cis-undecaprenyl phosphate + H2O = 4-amino-4-deoxy-alpha-L-arabinopyranosyl di-trans,octa-cis-undecaprenyl phosphate + formate [RHEA:27734]
  Function: Catalyzes the deformylation of 4-deoxy-4-formamido-L-arabinose-phosphoundecaprenol to 4-amino-4-deoxy-L-arabinose-phosphoundecaprenol. The modified arabinose is attached to lipid A and is required for resistance to polymyxin and cationic antimicrobial peptides.
  Evidence for the pathway: by sequence model
Member: Probable 4-amino-4-deoxy-L-arabinose-phosphoundecaprenol flippase subunit ArnE, gene arnE (ECUMN_2600), UniProt B7N5M3
  Location: Cell inner membrane; Multi-pass membrane protein
  Function: Translocates 4-amino-4-deoxy-L-arabinose-phosphoundecaprenol (alpha-L-Ara4N-phosphoundecaprenol) from the cytoplasmic to the periplasmic side of the inner membrane.
  Evidence for the pathway: by sequence model
Member: Probable 4-amino-4-deoxy-L-arabinose-phosphoundecaprenol flippase subunit ArnF, gene arnF (ECUMN_2601), UniProt B7N5M4
  Location: Cell inner membrane; Multi-pass membrane protein
  Function: Translocates 4-amino-4-deoxy-L-arabinose-phosphoundecaprenol (alpha-L-Ara4N-phosphoundecaprenol) from the cytoplasmic to the periplasmic side of the inner membrane.
  Evidence for the pathway: by sequence model
Member: 2-dehydro-3-deoxyphosphooctonate aldolase, gene kdsA (ECUMN_1512), UniProt B7N426, EC 2.5.1.55
  D-arabinose 5-phosphate + phosphoenolpyruvate + H2O = 3-deoxy-alpha-D-manno-2-octulosonate-8-phosphate + phosphate [RHEA:14053]
  Location: Cytoplasm
  Evidence for the pathway: by sequence model
